A pathway in Homo sapiens.

Steps of the pathway (the order is not curated; it follows the arrows of the diagram):
1. Antigen leads to Antigen
2. Peptidoglycans leads to TLR2
3. TLR2 leads to NFKB1
4. NFKB1 -> TNF (transcription/translation)
5. TNF leads to Inflammation (dashed line)
6. Lipopolysaccarides is converted to TLR4
7. TLR4 leads to NFKB1
8. Flagellin is converted to TLR5
9. TLR5 leads to NFKB1
10. Peptidoglycan stimulates TLR2 (PMID 17332878)
11. TLR2 stimulates NF-kB (NFKB1) (PMID 17332878)
12. NF-kB (NFKB1) stimulates DNA
13. MDP leads to NOD2 (PMID 31886308)
14. NOD2 inhibits NF-kB (NFKB1) (PMID 17332878, 31886308)
15. cell stimulates IFNG
16. cell stimulates IL12 (IL12A)
17. cell stimulates IL18
18. cell stimulates (TGFB1, IL6)
19. cell stimulates [T-cell receptor signaling]
20. cell stimulates TGFB (TGFB1)
21. cell stimulates IL4
22. IFNG is converted to IFNGR1
23. IFNGR1 stimulates STAT1
24. STAT1 stimulates DNA
25. DNA stimulates T-bet (TBX21)
26. T-bet (TBX21) inhibits (IL5, IL4) (dashed line)
27. T-bet (TBX21) is converted to IL12RB2 (dashed line)
28. IL12 (IL12A) is converted to (IL12RB2, IL12RB1) (PMID 33859636)
29. (IL12RB2, IL12RB1) stimulates STAT4
30. (IL12RB2, IL12RB1) stimulates DNA (dashed line)
31. STAT4 stimulates IL2 (dashed line)
32. IL2 stimulates Inhibition of activated Th2 cell (dashed line)
33. DNA stimulates IL18RAP
34. IL18RAP stimulates AP1 (JUN) (dashed line)
35. IL18RAP stimulates NFKB1 (dashed line)
36. AP1 (JUN) stimulates DNA
37. DNA stimulates IFNG
38. IFNG stimulates Tissue injury (dashed line)
39. IFNG stimulates (NOD2, TLR2)
40. (NOD2, TLR2) stimulates (TNFA, IL6, IL1 (IL1A))
41. (TNFA, IL6, IL1 (IL1A)) stimulates Crohn's disease (dashed line)
42. NFKB1 stimulates DNA
43. IL18 is converted to IL18RAP
44. (TGFB1, IL6) stimulates (STAT3, SMAD2) (promoted by IL21; dashed line)
45. (STAT3, SMAD2) stimulates DNA
46. DNA stimulates IL21 (PMID 33859636)
47. IL21 stimulates IL21R
48. IL21R stimulates STAT3
49. STAT3 stimulates DNA
50. DNA stimulates (IL23R, IL12RB1) (dashed line)
51. (IL23R, IL12RB1) stimulates STAT3 (PMID 33859636)
52. DNA stimulates (RORA, RORC)
53. (RORA, RORC) stimulates DNA
54. DNA stimulates (IL17 (IL17F), IL22) (PMID 33859636, 18653729)
55. TGFB (TGFB1) stimulates FOXP3 [vesicle] (dashed line)
56. IL4 is converted to (IL2RG, IL-4RA (IL4R))
57. (IL2RG, IL-4RA (IL4R)) stimulates STAT6
58. STAT6 stimulates DNA
59. DNA stimulates GATA3
60. GATA3 stimulates DNA
61. GATA3 inhibits IFNG (dashed line)
62. DNA stimulates IL4 (dashed line)
63. DNA stimulates IL5
64. DNA stimulates IL13
65. IL13 stimulates Inhibition of activated Th1 cell (dashed line)
66. DNA stimulates IL10
67. cell stimulates IL18RAP (dashed line)
68. cell leads to cell (dashed line)
69. cell stimulates FOXP3 [vesicle]
70. cell leads to Crohn's disease (dashed line)
71. MHC class 2 (HLA-DMA) stimulates TCR
72. MHC class 2 (HLA-DMA) leads to IL23A (PMID 33859636)
73. IL23A leads to (IL23R, IL12RB1) (PMID 33859636)
74. FOXP3 inhibits (RORA, RORC)
75. vesicle stimulates IL13
76. IL13 stimulates Ulcerative colitis (dashed line)
77. vesicle stimulates (TGFB1, IL10)
78. (TGFB1, IL10) stimulates Inhibition of IBD (dashed line)
79. (NFATC1, c-MAF) stimulates DNA
80. DNA stimulates IL4
81. ? stimulates Ulcerative colitis (dashed line)

Gene products (43): NFKB1, IL18RAP, STAT1, IL5, IFNG, TNF, TBX21, STAT6, IL17F, IL23A, STAT3, IL2RG, IL12A, IL4, IL10, GATA3, TGFB1, FOXP3, IFNGR1, NOD2, IL6, HLA-DMA, RORA, TLR2, IL12RB2, TLR5, IL13, IL23R, STAT4, IL18, NFATC1, IL12RB1, TLR4, JUN, IL2, IL21, IL21R, IL1A, SMAD2, IL4R, MAF, RORC, IL22

Small molecules: Peptidoglycan (CHEBI:8005), MDP (CHEBI:183049)

Pathway name: Inflammatory bowel disease signaling
Organism: Homo sapiens. WikiPathways WP5198.
Classified as: signaling pathway involving second messengers; lymphocyte; T-helper 17 cell; altered cytokine mediated signaling pathway; colon macrophage; inflammatory bowel disease; colitis; immune system disease; interleukin-12 family mediated signaling pathway; colonic disease; ulcerative colitis; macrophage; disease pathway; T-helper 2 cell; Toll-like receptor signaling pathway; Crohn's disease; naive thymus-derived CD4-positive, alpha-beta T cell; T-helper 1 cell; interleukin-2 signaling pathway; professional antigen presenting cell

Pathway representing the inflammatory bowel disease showing steps leading to Crohn's disease and ulcerative colitis.

Linked pathways: T-cell receptor signaling; Nod-like receptor signaling; JAK/STAT signaling; Toll-like receptor signaling; Cytokine-cytokine receptor interaction
Diagram labels: INFLAMMATORY BOWEL DISEASE; Luminal bacteria (e.g. Enscherichia coli, Mycobacterium avium paratuberculosis); Intestinal wall; Th1 lymphocyte; Bacterial invasion; Increase frequency of Th17 cells; Antigen processing and presentation; Th17 lymphocyte; APC; Macrophage; TH0 cell; Th17 cell differentiation; NKT cell; Th2 lymphocyte; Treg cell
References:
- Schmitt H et al. (2021) Role of the IL23/IL17 Pathway in Crohn's Disease. Front Immunol. PMID 33859636
- Kobayashi T et al. (2008) IL23 differentially regulates the Th1/Th17 balance in ulcerative colitis and Crohn's disease. Gut. PMID 18653729
- Strober W et al. (2007) The fundamental basis of inflammatory bowel disease. J Clin Invest. PMID 17332878
- Guan Q (2019) A Comprehensive Review and Update on the Pathogenesis of Inflammatory Bowel Disease. J Immunol Res. PMID 31886308